Category: Intercrine beta (chemokine CC)
Organism: Homo sapiens
Source: UniProt family, family

Members (26):
- CCL1, CCL11, CCL13, CCL14, CCL15, CCL16, CCL17, CCL18, CCL19, CCL2, CCL20, CCL21, CCL22, CCL23, CCL24, CCL25, CCL26, CCL27, CCL28, CCL3, CCL3L1, CCL4, CCL4L1, CCL5, CCL7, CCL8